Modes of action of 5-fluorouracil (5-FU) and the deoxyuridine triphosphatase (dUTPase) inhibitor, TAS-114 in pyrimidine nucleotide metabolism
New Challenges and Inspired Answers for Anticancer Drug Discovery and Development. Teruhiro Utsugi. Jpn J Clin Oncol. 2013 Oct;43(10):945-953. PMC3787805, F2

Modes of action of 5-fluorouracil (5-FU) and the deoxyuridine triphosphatase (dUTPase) inhibitor, TAS-114 in pyrimidine nucleotide metabolism. 5-FU is metabolized in the pyrimidine nucleotide synthesis pathway and exerts its antitumor action as fluoronucleotides. 5-Fluoro-2′-deoxyuridine, 5′-monophosphate (FdUMP) inhibits thymidylate synthase by forming a covalent ternary complex with methylene tetrahydrofolate (THF). Another active metabolite, 5-fluorouridine-5′-triphosphate (FUTP) causes RNA dysfunction by misincorporation into RNA instead of uridine-5′-triphosphate (UTP). On the other hand, 5-FU is catabolized by dihydropyrimidine dehydrogenase (DPD) mainly in liver. dUTPase selectively catalyzes dUTP and 5-fluoro-2′-deoxyuridine, 5′-triphosphate (FdUTP) hydrolysis and plays an important role in restricting dUTP or FdUTP misincorporation into DNA instead of dTTP. TAS-114, a dUTPase inhibitor, promotes 5-FU and uracil misincorporation into DNA and enhances 5-FU-mediated cytotoxicity. TAS-114 also has a moderate DPD-inhibitory activity in addition to its potent dUTPase inhibition, resulting in the effective utilization of 5-FU. FU, 5-fluorouracil; DPD, Dihydropyrimidine dehydrogenase; UP, uridine phosphorylase; UK, uridine kinase; OPRT, orotate phosphoribosyltransferase; TP, thymidine phosphorylase; RNR, ribonucleotide reductase; TK, thymidine kinase; TS, thymidylate synthase; dUTPase, deoxyuridine triphophatase; methylene THF, methylene tetrahydrofolate.
